MAGEA3: pathway-derived functional interactions
Reactome functional interaction network. Organism: Homo sapiens.

- MAGEA3 is acted on by [expression control] BHLHE40, CEBPB, E2F6, EP300, FOXA1, FOXA2, HDAC2, HEY1, JUND, MAFF, MAFK, MYC, RXRA, SIN3A, TAF1, TCF7L2.